Pathway: dUMP biosynthesis
Organism: Cereibacter sphaeroides (strain KD131 / KCTC 12085) (Rhodobacter sphaeroides)

Class: Pyrimidine metabolism

Sub-pathway: dUMP from dCTP (dUTP route)
Step 2 of 2: Deoxyuridine 5'-triphosphate nucleotidohydrolase, gene dut (RSKD131_1939), UniProt B9KL02, EC 3.6.1.23
  dUTP + H2O = dUMP + diphosphate + H(+) [RHEA:10248]
  Cofactors: Mg(2+)
  Function: This enzyme is involved in nucleotide metabolism: it produces dUMP, the immediate precursor of thymidine nucleotides and it decreases the intracellular concentration of dUTP so that uracil cannot be incorporated into DNA.
  Evidence for the pathway: by sequence model
